ModelSEED biochemistry: compounds

Salmonella enterica serotype O:2 O antigen (cpd46134): formula C127H209O58P2R, charge -2; SMILES *O[C@@H]1[C@@H](O[C@@H]2[C@@H](O)[C@@H](O)[C@H](O[C@H]3[C@@H](O)[C@@H](CO)O[C@H](O[C@@H]4[C@@H](O[C@@H]5[C@@H](O)[C@@H](O)[C@H](O[C@H]6[C@@H](O)[C@@H](CO)O[C@H](O[C@@H]7[C@@H](O[C@@H]8[C@@H](O)[C@@H](O)[C@H](O[C@H]9[C@@H](O)[C@@H](CO)O[C@H](OP(=O)([O-])OP(=O)([O-])OC/C=C(/C)CC/C=C(/C)CC/C=C(/C)CC/C=C(/C)CC/C=C(/C)CC/C=C(/C)CC/C=C(/C)CC/C=C(/C)CC/C=C(\C)CC/C=C(\C)CCC=C(C)C)[C@@H]9O)O[C@H]8C)O[C@H](CO)[C@@H](O)[C@@H]7O[C@H]7O[C@H](C)[C@@H](O)C[C@H]7O)[C@@H]6O)O[C@H]5C)O[C@H](CO)[C@@H](O)[C@@H]4O[C@H]4O[C@H](C)[C@@H](O)C[C@H]4O)[C@@H]3O)O[C@H]2C)O[C@H](CO)[C@@H](O)[C@@H]1O[C@H]1O[C@H](C)[C@@H](O)C[C@H]1O; synonyms Salmonella enterica group A O antigen; alpha(1->2)-{[alpha,-D-Par-(1->3)]-alpha-D-Man-(1->4)-alpha-L-Rha-(1->3)-alpha-D-Gal}-PP-Und; alpha(1->2)-{[alpha-D-paratosyl-(1->3)]-alpha-D-mannopyranosyl-(1->4)-alpha-L-rhamnopyranosyl-(1->3)-alpha-D-galactopyranosyl}-diphospholipid; MetaCyc CPD-24003; reaction: 2 alpha-D-Par-(1->3)-alpha-D-Man-(1->4)-alpha-L-Rha-(1->3)-alpha-D-Gal-PP-Und <=> H+ + Bactoprenyl diphosphate + Salmonella enterica serotype O:2 O antigen (rxn59587)
Escherichia coli serotype O:49 O antigen (cpd46135): formula C157H254N9O67P2R, charge -2; SMILES *O[C@H]1[C@@H](O[C@@H]2[C@H](O)[C@@H](NC(C)=O)[C@H](O[C@@H]3[C@@H](O)[C@@H](O)[C@H](O[C@H]4[C@H](O)[C@@H](COC(C)=O)O[C@@H](O[C@H]5[C@@H](O[C@@H]6[C@H](O)[C@@H](NC(C)=O)[C@H](O[C@@H]7[C@@H](O)[C@@H](O)[C@H](O[C@H]8[C@H](O)[C@@H](COC(C)=O)O[C@@H](O[C@H]9[C@@H](O[C@@H]%10[C@H](O)[C@@H](NC(C)=O)[C@H](O[C@@H]%11[C@@H](O)[C@@H](O)[C@H](O[C@H]%12[C@H](O)[C@@H](COC(C)=O)O[C@H](OP(=O)([O-])OP(=O)([O-])OC/C=C(/C)CC/C=C(/C)CC/C=C(/C)CC/C=C(/C)CC/C=C(/C)CC/C=C(/C)CC/C=C(/C)CC/C=C(/C)CC/C=C(\C)CC/C=C(\C)CCC=C(C)C)[C@@H]%12NC(C)=O)O[C@H]%11C)O[C@@H]%10CO)O[C@H](C)[C@@H](NC(=O)C[C@H](C)O)[C@@H]9O)[C@@H]8NC(C)=O)O[C@H]7C)O[C@@H]6CO)O[C@H](C)[C@@H](NC(=O)C[C@H](C)O)[C@@H]5O)[C@@H]4NC(C)=O)O[C@H]3C)O[C@@H]2CO)O[C@H](C)[C@@H](NC(=O)C[C@H](C)O)[C@@H]1O; synonyms [-(1->2)-alpha-DQui4NBuS3OH-(1->4)-N-acetyl-beta-D-galactosaminyl-(1->4)-alpha-L-rhamnopyranosyl-(1->3)-N,6-diacetyl-beta-D-glucosaminyl]n-diphospho-ditrans,octacis-undecaprenol; [-(1->2)-alpha-DQui4NBuS3OH-(1->4)-beta-D-GalNAc-(1->4)-alpha-L-Rha-(1->3)-beta-D-GlcNAc6Ac]n-PP-Und; MetaCyc CPD-24434; reaction: 2 alpha-DQui4NBuS3OH-(1->4)-beta-D-GalNAc-(1->4)-alpha-L-Rha-(1->3)-alpha-D-GlcNAc6Ac-PP-Und <=> H+ + Bactoprenyl diphosphate + Escherichia coli serotype O:49 O antigen (rxn60692)
Escherichia coli serotype O:169 O antigen (cpd46136): formula C169H269N3O100P2R, charge -5; SMILES *O[C@@H]1[C@@H](O)[C@@H](OC[C@H]2O[C@H](O[C@@H]3[C@@H](O[C@H]4[C@@H](O)[C@@H](CO)O[C@@H](O[C@@H]5[C@@H](O)[C@@H](OC[C@H]6O[C@H](O[C@@H]7[C@@H](O[C@H]8[C@@H](O)[C@@H](CO)O[C@@H](O[C@@H]9[C@@H](O)[C@@H](OC[C@H]%10O[C@H](O[C@@H]%11[C@@H](O[C@H]%12[C@@H](O)[C@@H](CO)O[C@H](OP(=O)([O-])OP(=O)([O-])OC/C=C(/C)CC/C=C(/C)CC/C=C(/C)CC/C=C(/C)CC/C=C(/C)CC/C=C(/C)CC/C=C(/C)CC/C=C(/C)CC/C=C(\C)CC/C=C(\C)CCC=C(C)C)[C@@H]%12NC(C)=O)O[C@H](CO)[C@@H](O)[C@@H]%11O)[C@@H](O)[C@@H](O)[C@@H]%10O)O[C@H](CO[C@@H]%10O[C@H](CO)[C@@H](O)[C@H](O)[C@H]%10O)[C@@H]9O[C@@H]9O[C@H](C(=O)[O-])[C@@H](O)[C@H](O)[C@H]9O)[C@@H]8NC(C)=O)O[C@H](CO)[C@@H](O)[C@@H]7O)[C@@H](O)[C@@H](O)[C@@H]6O)O[C@H](CO[C@@H]6O[C@H](CO)[C@@H](O)[C@H](O)[C@H]6O)[C@@H]5O[C@@H]5O[C@H](C(=O)[O-])[C@@H](O)[C@H](O)[C@H]5O)[C@@H]4NC(C)=O)O[C@H](CO)[C@@H](O)[C@@H]3O)[C@@H](O)[C@@H](O)[C@@H]2O)O[C@H](CO[C@@H]2O[C@H](CO)[C@@H](O)[C@H](O)[C@H]2O)[C@@H]1O[C@@H]1O[C@H](C(=O)[O-])[C@@H](O)[C@H](O)[C@H]1O; synonyms beta(1->3)[beta-D-Glc-(1->6)-[beta-D-GlcA-(1->4)]-alpha-D-Gal-(1->6)-alpha-D-Man-(1->2)-alpha-D-Man-(1->3)-beta-D-GalNAc]n-PP-Und; beta(1->3)[beta-D-glucopyranosyl-(1->6)-[beta-D-glucuronosyl-(1->4)]-alpha-D-galactopyranosyl-(1->6)-alpha-D-mannopyranosyl-(1->3)-alpha-D-mannopyranosyl-(1->3)-N-acetyl-beta-D-galactosaminyl]ndiphospho-ditrans,octacis-undecaprenol; MetaCyc CPD-24159; reaction: 2 beta-D-Glc-(1->6)-[beta-D-GlcA-(1->4)]-alpha-D-Gal-(1->6)-alpha-D-Man-(1->2)-alpha-D-Man-(1->3)-alpha-D-GalNAc-PP-Und <=> H+ + Bactoprenyl diphosphate + Escherichia coli serotype O:169 O antigen (rxn58405)
Escherichia coli serotype O:15 O antigen (cpd46137): formula C121H197N6O49P2R, charge -2; SMILES *O[C@H]1[C@H](O[C@@H]2[C@H](O)[C@H](C)O[C@@H](O[C@H]3[C@H](O)[C@@H](CO)O[C@@H](O[C@H]4[C@H](O[C@@H]5[C@H](O)[C@H](C)O[C@@H](O[C@H]6[C@H](O)[C@@H](CO)O[C@@H](O[C@H]7[C@H](O[C@@H]8[C@H](O)[C@H](C)O[C@@H](O[C@H]9[C@H](O)[C@@H](CO)O[C@H](OP(=O)([O-])OP(=O)([O-])OC/C=C(/C)CC/C=C(/C)CC/C=C(/C)CC/C=C(/C)CC/C=C(/C)CC/C=C(/C)CC/C=C(/C)CC/C=C(/C)CC/C=C(\C)CC/C=C(\C)CCC=C(C)C)[C@@H]9NC(C)=O)[C@H]8NC(C)=O)O[C@H](CO)[C@H](O)[C@@H]7O)[C@@H]6NC(C)=O)[C@H]5NC(C)=O)O[C@H](CO)[C@H](O)[C@@H]4O)[C@@H]3NC(C)=O)[C@H]2NC(C)=O)O[C@H](CO)[C@H](O)[C@@H]1O; synonyms Citrobacter braakii serotype O:35 O antigen; beta(1->2)[beta-D-Gal-(1->3)-alpha-L-FucNAc-(1->3)-D-GlcNAc]n-PP-undecaprenol; beta(1->2)[beta-D-galactosyl-(1->3)-alpha-L-N-acetyl-L-fucosaminyl-(1->3)-N-acetyl-D-glucosaminyl]n-diphospho-ditrans,octacis-undecaprenol; MetaCyc CPD-24048; reaction: 2 beta-D-Gal-(1->3)-alpha-L-FucNAc-(1->3)-alpha-D-GlcNAc-PP-undecaprenol <=> H+ + Bactoprenyl diphosphate + Escherichia coli serotype O:15 O antigen (rxn60645)
Salmonella enterica serotype O:30 O antigen (Landau) (cpd46138): formula C145H233N6O64P2R, charge -2; SMILES *O[C@@H]1[C@@H](O[C@H]2[C@H](O)[C@H](O[C@H]3[C@H](O)[C@@H](O)[C@H](O[C@H]4[C@@H](O)[C@@H](CO)O[C@H](O[C@@H]5[C@@H](O[C@H]6[C@H](O)[C@H](O[C@H]7[C@H](O)[C@@H](O)[C@H](O[C@H]8[C@@H](O)[C@@H](CO)O[C@H](O[C@@H]9[C@@H](O[C@H]%10[C@H](O)[C@H](O[C@H]%11[C@H](O)[C@@H](O)[C@H](O[C@H]%12[C@@H](O)[C@@H](CO)O[C@H](OP(=O)([O-])OP(=O)([O-])OC/C=C(/C)CC/C=C(/C)CC/C=C(/C)CC/C=C(/C)CC/C=C(/C)CC/C=C(/C)CC/C=C(/C)CC/C=C(/C)CC/C=C(\C)CC/C=C(\C)CCC=C(C)C)[C@@H]%12NC(C)=O)O[C@@H]%11COC(C)=O)O[C@@H](C)[C@H]%10O)O[C@H](C)[C@@H](NC(C)=O)[C@@H]9O)[C@@H]8NC(C)=O)O[C@@H]7COC(C)=O)O[C@@H](C)[C@H]6O)O[C@H](C)[C@@H](NC(C)=O)[C@@H]5O)[C@@H]4NC(C)=O)O[C@@H]3COC(C)=O)O[C@@H](C)[C@H]2O)O[C@H](C)[C@@H](NC(C)=O)[C@@H]1O; synonyms Salmonella enterica group N O antigen repeat unit (Landau); alpha-(1->2)-[4-acetamido-4-deoxy-alpha-D-rhamnopyranosyl-(1->3)-alpha-L-fucopyranosyl-(1->4)-6-O-acetyl-beta-D-glucopyranosyl-(1->3)-N-acetyl-alpha-D-galactosamine]n-diphospho-ditrans,octacis-undecaprenol; alpha-(1->2)-[alpha-D-Rha4NAc-(1->3)-alpha-L-Fuc-(1->4)-6-O-acetyl-beta-D-Glc-(1->3)-alpha-D-GalNAc]n-PP-Und; MetaCyc CPD-23912; reaction: Acetyl-CoA + Escherichia coli serotype O:157 O antigen <=> CoA + Salmonella enterica serotype O:30 O antigen (Landau) (rxn57122)
Escherichia coli serotype O:50 O antigen (cpd46139): formula C133H218N3O58P2R, charge -2; SMILES *O[C@@H]1[C@@H](O)[C@H](C)O[C@@H](O[C@H]2[C@H](O[C@@H]3[C@@H](O)[C@H](C)O[C@H](O[C@H]4[C@H](O)[C@@H](NC(C)=O)[C@H](O[C@@H]5[C@@H](O)[C@H](C)O[C@@H](O[C@H]6[C@H](O[C@@H]7[C@@H](O)[C@H](C)O[C@H](O[C@H]8[C@H](O)[C@@H](NC(C)=O)[C@H](O[C@@H]9[C@@H](O)[C@H](C)O[C@@H](O[C@H]%10[C@H](O[C@@H]%11[C@@H](O)[C@H](C)O[C@H](O[C@H]%12[C@H](O)[C@@H](NC(C)=O)[C@@H](OP(=O)([O-])OP(=O)([O-])OC/C=C(/C)CC/C=C(/C)CC/C=C(/C)CC/C=C(/C)CC/C=C(/C)CC/C=C(/C)CC/C=C(/C)CC/C=C(/C)CC/C=C(\C)CC/C=C(\C)CCC=C(C)C)O[C@@H]%12CO)[C@@H]%11O)O[C@@H](C)[C@H](O)[C@H]%10O)[C@@H]9O)O[C@@H]8CO)[C@@H]7O)O[C@@H](C)[C@H](O)[C@H]6O)[C@@H]5O)O[C@@H]4CO)[C@@H]3O)O[C@@H](C)[C@H](O)[C@H]2O)[C@@H]1O; synonyms [->3)0-alpha-L-Rha-(1->2)-alpha-L-Rha-(1->3)-beta-L-Rha-(1->4)-beta-D-GlcNAc-(1->]n-PP-Und; [->3-alpha-L-rhamnosyl-(1->2)-alpha-L-rhamnosyl-(1->3)-beta-L-rhamnopyranosyl-(1->4)-N-acetyl-beta-D-glucosaminyl-(1->]3-diphospho-ditrans,octacis-undecaprenol; MetaCyc CPD-24295; reaction: 2 alpha-L-Rha-(1->2)-alpha-L-Rha-(1->3)-beta-L-Rha-(1->4)-alpha-D-GlcNAc-PP-Und <=> H+ + Bactoprenyl diphosphate + Escherichia coli serotype O:50 O antigen (rxn60415)
Salmonella enterica serotype O:13 O antigen (cpd46140): formula C139H227N6O64P2R, charge -2; SMILES *O[C@@H]1[C@H](O[C@H]2[C@H](O[C@H]3[C@@H](O)[C@@H](CO)O[C@H](O[C@H]4[C@H](O)[C@@H](CO)O[C@H](O[C@@H]5[C@H](O[C@H]6[C@H](O[C@H]7[C@@H](O)[C@@H](CO)O[C@H](O[C@H]8[C@H](O)[C@@H](CO)O[C@H](O[C@@H]9[C@H](O[C@H]%10[C@H](O[C@H]%11[C@@H](O)[C@@H](CO)O[C@H](O[C@H]%12[C@H](O)[C@@H](CO)O[C@H](OP(=O)([O-])OP(=O)([O-])OC/C=C(/C)CC/C=C(/C)CC/C=C(/C)CC/C=C(/C)CC/C=C(/C)CC/C=C(/C)CC/C=C(/C)CC/C=C(/C)CC/C=C(/C)CC/C=C(/C)CCC=C(C)C)[C@@H]%12NC(C)=O)[C@@H]%11NC(C)=O)O[C@H](CO)[C@H](O)[C@@H]%10O)O[C@@H](C)[C@@H](O)[C@H]9O)[C@@H]8NC(C)=O)[C@@H]7NC(C)=O)O[C@H](CO)[C@H](O)[C@@H]6O)O[C@@H](C)[C@@H](O)[C@H]5O)[C@@H]4NC(C)=O)[C@@H]3NC(C)=O)O[C@H](CO)[C@H](O)[C@@H]2O)O[C@@H](C)[C@@H](O)[C@H]1O; synonyms alpha(1->2)[alpha-L-Fuc-(1->2)-beta-D-Gal-(1->3)-alpha-D-GalNAc-(1->3)-alpha-D-GlcNAc]n-PP-undecaprenol; alpha(1->2)[alpha-L-fucopyranosyl-(1->2)-beta-D-galactopyranosyl-(1->3)-N-acetyl-alpha-D-galactosaminyl-(1->3)-N-acetyl-alpha-D-glucosaminyl]n-diphospho-ditrans,octacis-undecaprenol; MetaCyc CPD-24139; reaction: 2 alpha-L-Fuc-(1->2)-beta-D-Gal-(1->3)-alpha-D-GalNAc-(1->3)-alpha-D-GlcNAc-PP-undecaprenol <=> H+ + Bactoprenyl diphosphate + Salmonella enterica serotype O:13 O antigen (rxn59539)
Salmonella enterica serotype O:18 O antigen (cpd46141): formula C133H218N3O67P2R, charge -2; SMILES *O[C@H]1[C@H](O)[C@H](O)[C@@H](O[C@@H]2[C@@H](O[C@@H]3[C@H](O[C@H]4[C@@H](O)[C@@H](CO)O[C@H](O[C@H]5[C@H](O)[C@H](O)[C@@H](O[C@@H]6[C@@H](O[C@@H]7[C@H](O[C@H]8[C@@H](O)[C@@H](CO)O[C@H](O[C@H]9[C@H](O)[C@H](O)[C@@H](O[C@@H]%10[C@@H](O[C@@H]%11[C@H](O[C@H]%12[C@@H](O)[C@@H](CO)O[C@H](OP(=O)([O-])OP(=O)([O-])OC/C=C(/C)CC/C=C(/C)CC/C=C(/C)CC/C=C(/C)CC/C=C(/C)CC/C=C(/C)CC/C=C(/C)CC/C=C(/C)CC/C=C(\C)CC/C=C(\C)CCC=C(C)C)[C@@H]%12NC(C)=O)O[C@H](CO)[C@@H](O)[C@@H]%11O)O[C@H](CO)[C@@H](O)[C@@H]%10O)O[C@@H]9CO)[C@@H]8NC(C)=O)O[C@H](CO)[C@@H](O)[C@@H]7O)O[C@H](CO)[C@@H](O)[C@@H]6O)O[C@@H]5CO)[C@@H]4NC(C)=O)O[C@H](CO)[C@@H](O)[C@@H]3O)O[C@H](CO)[C@@H](O)[C@@H]2O)O[C@@H]1CO; synonyms alpha(1->4)[alpha-D-Man-(1->2)-alpha-D-Man-(1->2)-beta-D-Man-(1->3)-alpha-D-GalNAc]n-diphospho-ditrans,octacis-undecaprenol; alpha(1->4)[alpha-D-mannopyranosyl-(1->2)-alpha-D-mannopyranosyl-(1->2)-beta-D-mannopyranosyl-(1->3)-N-acetyl-alpha-D-galactosaminyl]n-diphospho-ditrans,octacis-undecaprenol; MetaCyc CPD-24032; reaction: 2 alpha-D-Man-(1->2)-alpha-D-Man-(1->2)-beta-D-Man-(1->3)-alpha-D-GalNAc-diphospho-ditrans,octacis-undecaprenol <=> H+ + Bactoprenyl diphosphate + Salmonella enterica serotype O:18 O antigen (rxn57083)
Escherichia coli serotype O:177 O antigen (cpd46142): formula C145H236N9O58P2R, charge -2; SMILES *O[C@H]1[C@H](O[C@@H]2[C@H](O)[C@H](C)O[C@@H](O[C@@H]3[C@H](O)[C@H](C)O[C@@H](O[C@H]4[C@H](O)[C@@H](CO)O[C@@H](O[C@H]5[C@H](O[C@@H]6[C@H](O)[C@H](C)O[C@@H](O[C@@H]7[C@H](O)[C@H](C)O[C@@H](O[C@H]8[C@H](O)[C@@H](CO)O[C@@H](O[C@H]9[C@H](O[C@@H]%10[C@H](O)[C@H](C)O[C@@H](O[C@@H]%11[C@H](O)[C@H](C)O[C@@H](O[C@H]%12[C@H](O)[C@@H](CO)O[C@H](OP(=O)([O-])OP(=O)([O-])OC/C=C(/C)CC/C=C(/C)CC/C=C(/C)CC/C=C(/C)CC/C=C(/C)CC/C=C(/C)CC/C=C(/C)CC/C=C(/C)CC/C=C(\C)CC/C=C(\C)CCC=C(C)C)[C@@H]%12NC(C)=O)[C@H]%11NC(C)=O)[C@H]%10NC(C)=O)O[C@@H](C)[C@H](O)[C@H]9O)[C@@H]8NC(C)=O)[C@H]7NC(C)=O)[C@H]6NC(C)=O)O[C@@H](C)[C@H](O)[C@H]5O)[C@@H]4NC(C)=O)[C@H]3NC(C)=O)[C@H]2NC(C)=O)O[C@@H](C)[C@H](O)[C@H]1O; synonyms beta(1->2)-[alpha-L-Rha-(1->3)-alpha-L-FucNAc-(1->3)-alpha-L-FucNAc-(1->3)-beta-D-GlcNAc]n-PP-Und; beta(1->2)-[alpha-L-rhamnosyl-(1->3)-alpha-L-N-acetyl-L-fucosaminyl-(1->3)-alpha-L-N-acetyl-L-fucosaminyl-(1->3)-N-acetyl-beta-D-glucosaminyl]n-diphospho-ditrans,octacis-undecaprenol; MetaCyc CPD-24207; reaction: 2 alpha-L-Rha-(1->3)-alpha-L-FucNAc-(1->3)-alpha-L-FucNAc-(1->3)-alpha-D-GlcNAc-PP-Und <=> H+ + Bactoprenyl diphosphate + Escherichia coli serotype O:177 O antigen (rxn57171)